Pathway figure: InterferonG contributes to cancer immunotherapy efficacy
Paper: Roles of IFN-γ in tumor progression and regression: a review. Dragica Jorgovanovic, et al. Biomark Res. 2020;8:49. PMC7526126, F4
Automatic matches of the figure's words to Homo sapiens gene names (unchecked): CD274, PDCD1, RPL17, CTLA4, CD80, IFNGR1, IFNG

Caption: Interferon-γ contributes to cancer immunotherapy efficacy. The efficacy of anti-PD-1-antibody and anti-CTLA4-antibody in cancer treatment may be improved or diminished by the presence of IFN-γ. Tumor progression: The downregulation of IFN-γ/IFNGR pathway may decrease the efficacy of cancer immunotherapy. The IFN-γ drive expression of inhibitory ligands (IDILs) on tumor cells such as TNFRSF14, LGALS9, MHCII, CD86, IFIT1 and MX1 to dampen the immune response. Moreover, IFN-γ exerts apoptotic effects on immune effector tumor-infiltrating cells. Tumor regression: Increased expression of interferon signature genes (IFNG, CD274, LAG3, and CXCL9) or IFN-γ concentration in the TME is linked to better ICB efficacy. IFNGR-interferon gamma receptor; IDILs-interferon-driven inhibitory ligands; TILs-tumor infiltrating lymphocytes; ISGs-interferon signature genes; ICB-immune checkpoint blockade; TME-tumor microenvironment
